# PTK2B
Type: protein
Organism: Homo sapiens
Identifier: Q14289
Protein name: Protein-tyrosine kinase 2-beta

Curated causal relations that act on it:
- MET (Hepatocyte growth factor receptor) up-regulates the activity of PTK2B by phosphorylation.
  Evidence (PMID 22188814; Homo sapiens): In this study, using a protein array approach, we found that c-Met phosphorylates FAK and Pyk2 in medulloblastoma cells. Our study shows for the first time that c-Met activates FAK and Pyk2 and that FAK and Pyk2 mediate the effects of c-Met in medulloblastoma.
- PTK2B (Protein-tyrosine kinase 2-beta) up-regulates PTK2B by phosphorylation at Tyr402 (CSIESDIyAEIPDET).
  Evidence (PMID 15105428; Homo sapiens): Overexpression of pyk2 alone led to its spontaneous activation and tyrosine phosphorylation, resulting in activation of stat5b, indicated by the reporter gfp-stat5b. These effects were completely dependent upon tyr(402), the autophosphorylation site of pyk2, which allows recruitment of src family members for further activating phosphorylations at other sites on pyk2.
- SRC (Proto-oncogene tyrosine-protein kinase Src) up-regulates PTK2B by phosphorylation at Tyr402 (CSIESDIyAEIPDET).
  Evidence (PMID 15695828; Homo sapiens): These data indicate that pyk2 activation via phosphorylation at tyr-402 requires ?V?3 Ligation and src activity.
- N-methyl-N-[3-[[[2-[(2-oxo-1,3-dihydroindol-5-yl)amino]-5-(trifluoromethyl)-4-pyrimidinyl]amino]methyl]-2-pyridinyl]methanesulfonamide (chemical) down-regulates PTK2B by chemical inhibition.
  Evidence (Other; Homo sapiens; Selleck)
- PTPN11 (Tyrosine-protein phosphatase non-receptor type 11) down-regulates the activity of PTK2B by dephosphorylation at Tyr906 (CQLPPEGyVVVVKNV).
  Evidence (PMID 10880513; Homo sapiens): We demonstrate that RAFTK is a direct substrate of SHP2 both in vitro and in vivo, and that Tyr(906) in the C-terminal domain of RAFTK mediates its interaction with SHP2.  We demonstrate that RAFTK is a direct substrate of SHP2 both in vitro and in vivo, and that Tyr(906) in the C-terminal domain of RAFTK mediates its interaction with SHP2. Moreover, overexpression of dominant negative SHP2 blocked the protective effect of IL-6 against Dex-induced apoptosis. These findings demonstrate that SHP2 mediates the anti-apoptotic effect of IL-6 and suggest SHP2 as a novel therapeutic target in MM..... 1) RAFTK is a substrate of SHP2 in vitro and 2) dephosphorylation of RAFTK by SHP2 inhibits its kinase activity.
- PTPN12 (Tyrosine-protein phosphatase non-receptor type 12) down-regulates the activity of PTK2B by dephosphorylation at Tyr579 (RYIEDEDyYKASVTR), Tyr402 (CSIESDIyAEIPDET), Tyr580 (YIEDEDYyKASVTRL).
  Evidence (PMID 11337490; Homo sapiens): Inhibition of the catalytic activity of cell adhesion kinase beta by protein-tyrosine phosphatase-pest-mediated dephosphorylation. / dephosphorylation of tyr402 and tyr579/580 by ptp-pest
  Evidence (PMID 11337490; Rattus norvegicus): Inhibition of the catalytic activity of cell adhesion kinase beta by protein-tyrosine phosphatase-PEST-mediated dephosphorylation CAKbeta was found to be a substrate for PTP-PEST. Both the major autophosphorylation site of CAKbeta (Tyr(402)) and activation loop tyrosine residues, Tyr(579) and Tyr(580), were targeted for dephosphorylation by PTP-PEST. Dephosphorylation of CAKbeta by PTP-PEST dramatically inhibited CAKbeta kinase activity.
- PTPN6 (Tyrosine-protein phosphatase non-receptor type 6) down-regulates PTK2B by dephosphorylation at Tyr402 (CSIESDIyAEIPDET).
  Evidence (PMID 10521452; Homo sapiens): Raftk binds constitutively to the protein tyrosine phosphatase shptp1.SHPTP1 Plays a negative role in pyk2/raftk signaling by dephosphorylating raftk on tyr-402, thereby inhibiting the interaction of the sh2 domain of c-src with raftk